TSEN2: innate immunity interactions
Curated in InnateDB. Organism: Homo sapiens.

ZNRF1 interacts with TSEN2 (physical association). anti tag coimmunoprecipitation, epithelial cell, embryonic kidney cell line, PMID 26186194